# LacR regulon

Organism: Lactobacillus plantarum WCFS1
Source: RegPrecise 3
Regulator type: Transcription factor
Regulation mode: repressor
Size: 3 genes in 2 operons
Method: comparative genomics reconstruction; positions are relative to the first gene's start codon

Regulated operons:
Operon lacR
  Site: AATAATTACTAAATATC at -155 (score 5.6)
  lacR (lp_3470): Lactose utilization transcriptional regulator, LacI family
Operon lacZ-lacS
  Site: GATATTTAGTAATTATT at -108 (score 5.6)
  lacZ (lp_3469): Beta-galactosidase (EC 3.2.1.23)
  lacS (lp_3468): Lactose and galactose permease, GPH translocator family

Biological process: Lactose utilization
Effector: Lactose
Regulator family: LacI
Regulator locus tag: lp_3470
Regulog: LacR - Lactobacillaceae
